Organism: Homo sapiens

Regulation collected from pathway and interaction resources:
- AR (Androgen receptor) regulates transcription of [this gene product] [HTRIdb; PMID 20610535]
- FOXP3 (Forkhead box protein P3) regulates transcription of [this gene product] [HTRIdb; PMID 20554955]
- Binding partners, no direction known: CDC45 [DIP, HINT; PMID 19805216, 22374673, 32453425, 33961781, 34694004, 34700328, 37506699]; GINS1 [HINT, IntAct; PMID 17417653, 17545466, 17652513, 21705323, 27592030, 32453425, 33961781, 34694004, 34700328, 37506699, 38413589]; GINS2 [HINT, HPRD, HuRI, IntAct, SPIKE; PMID 17417653, 17545466, 17652513, 21705323, 32453425, 33961781, 34694004, 34700328, 37506699, 38413589, 16189514, 25416956, 31515488, 32296183]; SIK1 [HINT, IntAct; PMID 27592030, 32707033, 33961781, 32296183]

Intercellular roles and location: intracellular

Target: GINS4
Identifier: Q9BRT9
Protein name: DNA replication complex GINS protein SLD5